ModelSEED biochemistry: compounds

globoside NOR2 (d18:1(4E)) (cpd38063): formula C65H112N3O38R, charge 0; SMILES *C(=O)N[C@@H](CO[C@@H]1O[C@H](CO)[C@@H](O[C@@H]2O[C@H](CO)[C@H](O[C@H]3O[C@H](CO)[C@H](O)[C@H](O[C@@H]4O[C@H](CO)[C@H](O[C@H]5O[C@H](CO)[C@H](O)[C@H](O[C@@H]6O[C@H](CO)[C@H](O)[C@H](O[C@H]7O[C@H](CO)[C@H](O)[C@H](O)[C@H]7O)[C@H]6NC(C)=O)[C@H]5O)[C@H](O)[C@H]4NC(C)=O)[C@H]3O)[C@H](O)[C@H]2O)[C@H](O)[C@H]1O)[C@H](O)/C=C/CCCCCCCCCCCCC; synonyms NOR2 (d18:1); alpha-D-galactosyl-(1->4)-N-acetyl-beta-D-galactosaminyl-(1->3)-alpha-D-galactosyl-(1->4)-N-acetyl-beta-D-galactosaminyl-(1->3)-alpha-D-galactosyl-(1->4)-beta-D-galactosyl-(1->4)-beta-D-glucosyl-(1<->1')-ceramide (d18:1); ChEBI 140620; reaction: UDP-D-galactopyranose + globoside NORint (d18:1(4E)) <=> UDP + H+ + globoside NOR2 (d18:1(4E)) (rxn51975)
globoside DSGG (cpd38065): formula C58H92N4O44R2, charge -2; SMILES *C(=O)N[C@@H](CO[C@@H]1O[C@H](CO)[C@@H](O[C@@H]2O[C@H](CO)[C@H](O[C@H]3O[C@H](CO)[C@H](O)[C@H](O[C@@H]4O[C@H](CO[C@]5(C(=O)[O-])C[C@H](O)[C@@H](NC(C)=O)[C@H]([C@H](O)[C@H](O)CO)O5)[C@H](O)[C@H](O[C@@H]5O[C@H](CO)[C@H](O)[C@H](O[C@]6(C(=O)[O-])C[C@H](O)[C@@H](NC(C)=O)[C@H]([C@H](O)[C@H](O)CO)O6)[C@H]5O)[C@H]4NC(C)=O)[C@H]3O)[C@H](O)[C@H]2O)[C@H](O)[C@H]1O)[C@@H](*)O; synonyms 5-acetamido-3,5-dideoxy-D-glycero-alpha-D-galacto-non-2-ulopyranonosyl-(2->6)-[5-acetamido-3,5-dideoxy-D-glycero-alpha-D-galacto-non-2-ulopyranonosyl-(2->3)-beta-D-galactopyranosyl-(1->3)]-2-acetamido-2-deoxy-beta-D-galactopyranosyl-(1->3)-alpha-D-galactopyranosyl-(1->4)-beta-D-galactopyranosyl-(1->4)-beta-D-glucopyranose-(1<->1')-ceramide; DSGG globoside; DSGG(2-); N-acetyl-alpha-neuraminyl-(2->3)-beta-D-galactosyl-(1->3)-[N-acetyl-alpha-neuraminyl-(2->6)]-N-acetyl-beta-D-galactosaminyl-(1->3)-alpha-D-galactosyl-(1->4)-beta-D-galactosyl-(1->4)-beta-D-glucosyl-(1<->1')-ceramide; V3NeuAcIV6NeuAc-Gb5Cer(2-); alpha-Neup5Ac-(2->3)-beta-D-Galp-(1->3)-[alpha-Neup5Ac-(2->6)]-beta-D-GalpNAc-(1->3)-alpha-D-Galp-(1->4)-beta-D-Galp-(1->4)-beta-D-Glcp-(1->1')-Cer; ChEBI 140624; reaction: CMP-N-acetylneuraminate + globoside MSGG <=> CMP + H+ + globoside DSGG (rxn54024)
5-methylaminomethyl-S-(2E)-geranyl-thiouridine 5'-monophosphate residue (cpd38066): formula C21H32N3O7PR2S, charge 0; SMILES *O[C@H]1[C@@H](O)[C@H](n2cc(C[NH2+]C)c(=O)nc2SC/C=C(\C)CCC=C(C)C)O[C@@H]1COP(*)(=O)[O-]; ChEBI 140632
rhizobitoxine (cpd38067): formula C7H15N2O4, charge 1; SMILES [NH3+]C(CO)CO/C=C/[C@H]([NH3+])C(=O)[O-]; InChIKey SLUXPOIDTZWGCG-YGLUVCJFSA-O; ChEBI 140641; reaction: O2 + 2 H+ + dihydrorhizobitoxine + 2 reduced [2Fe-2S]-[ferredoxin] <=> 2 H2O + rhizobitoxine + 2 oxidized [2Fe-2S]-[ferredoxin] (rxn54140)
dihydrorhizobitoxine (cpd38068): formula C7H17N2O4, charge 1; SMILES [NH3+]C(CO)COCC[C@H]([NH3+])C(=O)[O-]; InChIKey AMWXKTONOZFJHL-GDVGLLTNSA-O; ChEBI 140642; reaction: O2 + 2 H+ + dihydrorhizobitoxine + 2 reduced [2Fe-2S]-[ferredoxin] <=> 2 H2O + rhizobitoxine + 2 oxidized [2Fe-2S]-[ferredoxin] (rxn54140)
an N(2)-[(3R)-3-(acyloxy)acyl]-L-ornithine lipid (cpd38069): formula C9H14N2O5R2, charge 0; SMILES *C(=O)O[C@H](*)CC(=O)N[C@@H](CCC[NH3+])C(=O)[O-]; synonyms N(2)-[(3R)-3-(acyloxy)acyl]-L-ornithine zwitterion; ChEBI 140663; reaction: Long-Chain-Acyl-ACPs + a lyso-ornithine lipid <=> ACP + an N(2)-[(3R)-3-(acyloxy)acyl]-L-ornithine lipid (rxn53963)
3-hydroxyacyl derivative of bacterial toxin (cpd38070): formula C3H4O2R2, charge 0; SMILES *C(=O)CC(*)O; ChEBI 140675; reaction: H2O + a 3-(acyloxy)acyl derivative of bacterial toxin <=> Carboxylic acid + 3-hydroxyacyl derivative of bacterial toxin (rxn48727)
globoside GlcNAc-(beta1->6)-GalGb4Cer (cpd38071): formula C44H73N3O33R2, charge 0; SMILES *C(=O)N[C@@H](CO[C@@H]1O[C@H](CO)[C@@H](O[C@@H]2O[C@H](CO)[C@H](O[C@H]3O[C@H](CO)[C@H](O)[C@H](O[C@@H]4O[C@H](CO[C@@H]5O[C@H](CO)[C@@H](O)[C@H](O)[C@H]5NC(C)=O)[C@H](O)[C@H](O[C@@H]5O[C@H](CO)[C@H](O)[C@H](O)[C@H]5O)[C@H]4NC(C)=O)[C@H]3O)[C@H](O)[C@H]2O)[C@H](O)[C@H]1O)[C@@H](*)O; synonyms GlcNAc-(beta1->6)-Gb5Cer; GlcNAc-(beta1->6)-SSEA-3; ChEBI 140702; reaction: UDP-N-acetylglucosamine + Galactosylgloboside <=> UDP + H+ + globoside GlcNAc-(beta1->6)-GalGb4Cer (rxn54179)
GalGb3Cer (cpd38072): formula C28H47NO23R2, charge 0; SMILES *C(=O)N[C@@H](CO[C@@H]1O[C@H](CO)[C@@H](O[C@@H]2O[C@H](CO)[C@H](O[C@H]3O[C@H](CO)[C@H](O)[C@H](O[C@H]4O[C@H](CO)[C@H](O)[C@H](O)[C@H]4O)[C@H]3O)[C@H](O)[C@H]2O)[C@H](O)[C@H]1O)[C@@H](*)O; synonyms Gal-alpha-1-3-Gal-alpha-1-4-Gal-beta-1-4-Glc-beta-Cer; alpha-D-Gal-(1->3)-alpha-D-Gal-(1->4)-beta-D-Gal-(1->4)-beta-D-Glc-(1<->1')-ceramide; alpha-D-galactosyl-(1->3)-alpha-D-galactosyl-(1->4)-beta-D-galactosyl-(1->4)-beta-D-glucosyl-(1<->1')-Cer; ChEBI 140743; reaction: UDP-D-galactopyranose + globoside Gb3Cer <=> UDP + H+ + GalGb3Cer (rxn54148)
a beta-D-galactosyl-(1->3)-[N-acetyl-alpha-neuraminyl-(2->6)]-N-acetyl-alpha-D-galactosaminyl derivative (cpd38073): formula C25H40N2O19R, charge -1; SMILES *O[C@H]1O[C@H](CO[C@]2(C(=O)[O-])C[C@H](O)[C@@H](NC(C)=O)[C@H]([C@H](O)[C@H](O)CO)O2)[C@H](O)[C@H](O[C@@H]2O[C@H](CO)[C@H](O)[C@H](O)[C@H]2O)[C@H]1NC(C)=O; ChEBI 140764; reaction: CMP-N-acetylneuraminate + beta-D-Galactosyl-1,3-N-acetyl-D-galactosaminyl-R <=> CMP + H+ + a beta-D-galactosyl-(1->3)-[N-acetyl-alpha-neuraminyl-(2->6)]-N-acetyl-alpha-D-galactosaminyl derivative (rxn48667)
tetra-trans,hexa-cis-undecaprenyl diphosphate (cpd38074): formula C55H89O7P2, charge -3; SMILES CC(C)=CCC/C(C)=C/CC/C(C)=C/CC/C(C)=C/CC/C(C)=C/CC/C(C)=C\CC/C(C)=C\CC/C(C)=C\CC/C(C)=C\CC/C(C)=C\CC/C(C)=C\COP(=O)([O-])OP(=O)([O-])[O-]; InChIKey NTXGVHCCXVHYCL-NHGILVFESA-K; ChEBI 140981; reaction: 6 Isopentenyldiphosphate + pendp => 6 PPi + tetra-trans,hexa-cis-undecaprenyl diphosphate (rxn53883)
an omega-methyl-long-chain fatty acid (cpd38075): formula C2H4O2R, charge 0; SMILES C*C(=O)O; synonyms omega-methyl-long-chain fatty acid anions; ChEBI 140991; reaction: O2 + an omega-methyl-long-chain fatty acid + reduced [NADPH--hemoprotein reductase] <=> H2O + H+ + OMEGA-HYDROXY-FATTY-ACID + oxidized [NADPH--hemoprotein reductase] (rxn54150)
a pyrimidine ribonucleoside (cpd38076): formula C9H10N2O4R4, charge 1; SMILES *C1=[NH+]C(=*)N([C@@H]2O[C@H](CO)[C@@H](O)[C@H]2O)C(*)=C1*; ChEBI 141014; reaction: H2O + a pyrimidine ribonucleoside <=> D-Ribose + a pyrimidine nucleobase (rxn54166)
O-acetyl-L-threonine residue (cpd38077): formula C6H10NO3R2, charge 1; SMILES *[NH2+][C@H](C(*)=O)[C@@H](C)OC(C)=O; ChEBI 141025
nocamycin E (cpd38078): formula C25H29NO9, charge -2; SMILES CC(/C=C/C([O-])=C1/C(=O)CNC1=O)=C\[C@@H](C)[C@H]1O[C@@]23O[C@H](C(=O)C[C@]2(C)O[C@H](C)[C@@H]3C(=O)[O-])[C@@H]1C; InChIKey YDAVVQGHGNWHJN-QOYUFUAZSA-L; synonyms (1S,2S,3R,5S,8S,9R,10R)-10-[(2R,3E,5E,7E)-7-(2,4-dioxopyrrolidin-3-ylidene)-4-methyl-7-oxidohepta-3,5-dien-2-yl]-3,5,9-trimethyl-7-oxo-4,11,12-trioxatricyclo[6.3.1.0(1,5)]dodecane-2-carboxylate; (2R,3S,3aS,5R,6R,7S,9aS)-5-[(2R,3E,5E,7E)-7-(2,4-dioxopyrrolidin-3-ylidene)-4-methyl-7-oxidohepta-3,5-dien-2-yl]-2,6,9a-trimethyl-8-oxooctahydro-3a,7-epoxyfuro[3,2-b]oxocine-3-carboxylate; ChEBI 141048; reaction: S-Adenosyl-L-methionine + nocamycin E <=> S-Adenosyl-homocysteine + nocamycin I (rxn54170)
nocamycin I (cpd38079): formula C26H32NO9, charge -1; SMILES COC(=O)[C@H]1[C@@H](C)O[C@@]2(C)CC(=O)[C@H]3O[C@@]12O[C@H]([C@H](C)/C=C(C)/C=C/C([O-])=C1/C(=O)CNC1=O)[C@H]3C; InChIKey DTURANKMSHIDDI-GMYASLLUSA-M; synonyms (-)-nocamycin I(1-); (1E,2E,4E,6R)-1-(2,4-dioxopyrrolidin-3-ylidene)-6-[(2R,3S,3aS,5R,6R,7S,9aS)-3-(methoxycarbonyl)-2,6,9a-trimethyl-8-oxooctahydro-3a,7-epoxyfuro[3,2-b]oxocin-5-yl]-4-methylhepta-2,4-dien-1-olate; Antibiotic BU 2313B(1-); BU 2313B(1-); Bu-2313B(1-); methyl (1S,2S,3R,5S,8S,9R,10R)-10-[(2R,3E,5E,7E)-7-(2,4-dioxopyrrolidin-3-ylidene)-4-methyl-7-oxidohepta-3,5-dien-2-yl]-3,5,9-trimethyl-7-oxo-4,11,12-trioxatricyclo[6.3.1.0(1,5)]dodecane-2-carboxylate; ChEBI 141049; reaction: S-Adenosyl-L-methionine + nocamycin E <=> S-Adenosyl-homocysteine + nocamycin I (rxn54170)
a 2-oxo-3-(phosphooxy)propyl medium-chain 3-oxoalkanoate (cpd38080): formula C6H6O8PR, charge -2; SMILES *C(=O)CC(=O)OCC(=O)COP(=O)([O-])[O-]; ChEBI 141053; reaction: Glycerone-phosphate + 3-Oxoacyl-[acyl-carrier protein] <=> ACP + a 2-oxo-3-(phosphooxy)propyl medium-chain 3-oxoalkanoate (rxn54172)
(2R)-2-O-[alpha-D-glucopyranosyl-(1->6)-alpha-D-glucopyranosyl]-glycerate (cpd38081): formula C15H25O14, charge -1; SMILES O=C([O-])[C@@H](CO)O[C@H]1O[C@H](CO[C@H]2O[C@H](CO)[C@@H](O)[C@H](O)[C@H]2O)[C@H](O)[C@H](O)[C@H]1O; InChIKey DMTGFWVSBPXWQU-WSLUIUCSSA-M; ChEBI 141056; reaction: Octanoyl-CoA + (2R)-2-O-[alpha-D-glucopyranosyl-(1->6)-alpha-D-glucopyranosyl]-glycerate <=> CoA + (2R)-2-O-[6-O-octanoyl-alpha-D-glucopyranosyl-(1->6)-alpha-D-glucopyranosyl]-glycerate (rxn54173)
validoxylamine B (cpd38082): formula C14H25NO9, charge 0; SMILES OCC1=C[C@H](N[C@@H]2[C@H](O)[C@@H](O)[C@H](O)[C@@H](CO)[C@H]2O)[C@H](O)[C@@H](O)[C@@H]1O; InChIKey OTSKEODGNQKECL-WSRAPPRJSA-N; synonyms (1S,2S,3R,4S,5R,6S)-4-(hydroxymethyl)-6-{[(1S,4R,5S,6S)-4,5,6-trihydroxy-3-(hydroxymethyl)cyclohex-2-en-1-yl]amino}cyclohexane-1,2,3,5-tetrol; ChEBI 141057; reaction: O2 + 2-Oxoglutarate + validoxylamine A => CO2 + Succinate + validoxylamine B (rxn53937)
(2R)-2-O-[6-O-octanoyl-alpha-D-glucopyranosyl-(1->6)-alpha-D-glucopyranosyl]-glycerate (cpd38083): formula C23H39O15, charge -1; SMILES CCCCCCCC(=O)OC[C@H]1O[C@H](OC[C@H]2O[C@H](O[C@H](CO)C(=O)[O-])[C@H](O)[C@@H](O)[C@H]2O)[C@H](O)[C@@H](O)[C@@H]1O; InChIKey VGKUTDQBPZMQAK-LOPSRDRFSA-M; ChEBI 141058; reaction: Octanoyl-CoA + (2R)-2-O-[alpha-D-glucopyranosyl-(1->6)-alpha-D-glucopyranosyl]-glycerate <=> CoA + (2R)-2-O-[6-O-octanoyl-alpha-D-glucopyranosyl-(1->6)-alpha-D-glucopyranosyl]-glycerate (rxn54173)
(S)-N-acetyl-1-phenylethylamine (cpd38084): formula C10H13NO, charge 0; SMILES CC(=O)N[C@@H](C)c1ccccc1; InChIKey PAVMRYVMZLANOQ-QMMMGPOBSA-N; synonyms (S)-(-)-N-acetyl-1-methylbenzylamine; (S)-N-(1-phenylethyl)acetamide; N-[(1S)-1-phenylethyl]acetamide; ChEBI 141109; reaction: H2O + (S)-N-acetyl-1-phenylethylamine <=> Acetate + (1S)-1-phenylethanamine (rxn54174)
(R)-N-acetyl-1-phenylethylamine (cpd38085): formula C10H13NO, charge 0; SMILES CC(=O)N[C@H](C)c1ccccc1; InChIKey PAVMRYVMZLANOQ-MRVPVSSYSA-N; synonyms (R)-(+)-N-acetyl-1-methylbenzylamine; (R)-N-(1-phenylethyl)acetamide; N-[(1R)-1-phenylethyl]acetamide; ChEBI 141111; reaction: H2O + (R)-N-acetyl-1-phenylethylamine <=> Acetate + (R)-1-phenylethylamine (rxn54175)
(R)-1-phenylethylamine (cpd38086): formula C8H12N, charge 1; SMILES C[C@@H]([NH3+])c1ccccc1; InChIKey RQEUFEKYXDPUSK-SSDOTTSWSA-O; ChEBI 141112; reaction: H2O + (R)-N-acetyl-1-phenylethylamine <=> Acetate + (R)-1-phenylethylamine (rxn54175)
(2S,3R)-3-geranyl-2,3-dihydro-2,N(alpha)-cyclo-L-tryptophan residue (cpd38087): formula C21H26N2OR2, charge 0; SMILES *C(=O)[C@@H]1C[C@]2(C/C=C(\C)CCC=C(C)C)c3ccccc3N[C@@H]2N1*; ChEBI 141127
O-acetyl-L-serine residue (cpd38088): formula C5H8NO3R2, charge 1; SMILES *[NH2+][C@@H](COC(C)=O)C(*)=O; synonyms O-acetylserine residue; serine acetate ester residue; ChEBI 141128
3,6-dichlorosalicylate (cpd38095): formula C7H3Cl2O3, charge -1; SMILES O=C([O-])c1c(Cl)ccc(Cl)c1O; InChIKey FKIKPQHMWFZFEB-UHFFFAOYSA-M; synonyms 3,6-dichloro-2-hydroxybenzoate; DCSA; ChEBI 141350; reaction: O2 + 2 H+ + Dicamba + 2 reduced [2Fe-2S]-[ferredoxin] <=> H2O + Formaldehyde + 3,6-dichlorosalicylate + 2 oxidized [2Fe-2S]-[ferredoxin] (rxn54200)
N(beta)-acetylstreptothricin F (cpd38100): formula C21H38N8O9, charge 2; SMILES CC(=O)N[C@@H](CCC[NH3+])CC(=O)N[C@@H]1[C@H](O)[C@@H](OC(N)=O)[C@@H](CO)O[C@H]1NC1=[NH+][C@@H]2[C@H](O)CNC(=O)[C@H]2N1; InChIKey KNRGVMKMLCZEDK-NNXJIFFLSA-P; ChEBI 141394; reaction: Acetyl-CoA + Streptothricin F <=> CoA + H+ + N(beta)-acetylstreptothricin F (rxn54197)